CYP5
Organism: Arabidopsis thaliana

Receptors in cell-cell communication lists:
1. GN (ARF guanine-nucleotide exchange factor GNOM): listed by PlantPhoneDB; from STRING; from IntAct; from BIOGRID; from interactome2.0